Interaction between PHLDA1 and AURKA

Organism: Homo sapiens
Source: Reactome R-HSA-8854521

PHLDA1 (TDAG51), the product of a gene involved in breast cancer progression, interacts with aurora kinase A (AURKA). While unphosphorylated PHLDA1 promotes AURKA ubiquitination and degradation, AURKA-mediated phosphorylation of PHLDA1 results in down-regulation of PHLDA1 protein levels. Ectopic expression of PHLDA1 strongly antagonizes AURKA-triggered oncogenic phenotypes, suggesting PHLDA1 downregulation as one of the key mechanisms by which AURKA promotes breast cancer (Johnson et al. 2011).
References, PMID: 21807936

Parent pathway: G2/M Transition

Steps in order:

Step 1: PHLDA1 binds AURKA
Inputs: PHLDA1 + AURKA
Outputs: AURKA:PHLDA1
Location: cytosol
Aurora kinase A binds PHLDA1 (TDAG51) and the two proteins co-localize in the cytosol (Johnson et al. 2011). Although phosphorylation of AURKA at threonine residue T288 within the catalytic loop of AURKA is needed for AURKA kinase activity (Walter et al. 2000), AURKA phosphorylation has not been specifically examined in the context of AURKA interaction with PHLDA1 and AURKA is therefore shown as unphosphorylated.
Where:
  AURKA:PHLDA1 = complex of PHLDA1, AURKA
References, PMID: 21807936, 11039908
Leads to: step 2

Step 2: AURKA phosphorylates PHLDA1
Inputs: ATP + AURKA:PHLDA1
Outputs: p-S95-PHLDA1 + ADP + AURKA
Location: cytosol
Enzyme or catalyst: AURKA:PHLDA1, protein serine/threonine kinase activity (active unit: AURKA) (EC 2.7.11.-)
Aurora kinase A (AURKA) phosphorylates PHLDA1 on serine residue S95. This residue is conserved in mouse and matches S98 in the recombinant mouse protein used for identification of the AURKA target site in PHLDA1. Although phosphorylation of AURKA on threonine residue T288 within the catalytic loop is needed for AURKA kinase activity (Walter et al. 2000), AURKA phosphorylation has not been specifically examined in the context of PHLDA1 phosphorylation and AURKA is therefore shown as unphosphorylated. AURKA-mediated phosphorylation promotes PHLDA1 ubiquitination by an unknown ubiquitin ligase, which triggers degradation of PHLDA1 and may contribute to the oncogenic role of AURKA in breast cancer. Unphosphorylated PHLDA1 contributes to AURKA ubiquitination and degradation but the identity of the ubiquitin ligase and cell cycle timing have not been determined (Johnson et al. 2011).
PHLDA1 is implicated as both a tumor suppressor and an oncogene. As a putative tumor suppressor, PHLDA1 may act by promoting cell death (Park et al. 1996, Neef et al. 2002, Hossain et al. 2003, Hayashida et al. 2006, Oberst et al. 2008) or inhibiting protein synthesis (Hinz et al. 2001). Higher levels of PHLDA1 in ERBB2 (HER2) positive breast tumors correlate with increased sensitivity to ERBB2 inhibitor, lapatinib (Li et al. 2014).
In estrogen receptor positive tumors, higher levels of PHLDA1 correlate with increased risk of cancer recurrence and distant metastases after hormone therapy, which may depend on the concomitant up-regulation of the NF-kappa B (NFKB) complex activity (Kastrati et al. 2015).
PHLDA1 has also been reported as a mediator of anti-apoptotic effect of IGF1 (Toyoshima et al. 2004). These studies suggest that PHLDA1 may have an oncogenic role in some settings.
Regulation of PHLDA1 expression has not been fully elucidated. PHLDA1 transcription may be directly stimulated by the activated estrogen receptor (Marchiori et al. 2008, Kastrati et al. 2015), possibly in cooperation with the NFKB complex (Kastrati et al. 2015). Indirectly, downregulation of microRNAs miR-181a and miR-181b in an estrogen and NFKB-dependent manner, increases stability of the PHLDA1 mRNA (Kastrati et al. 2015). Activation of ERK1 (MAPK3) or ERK2 (MAPK1) in response to ERBB2 or EGFR activation may also be involved in PHLDA1 up-regulation, possibly through a route that also involves JAK2 and STAT3 (Oberst et al. 2008, Li et al. 2014, Lyu et al. 2016). PHLDA1 may also be up-regulated in response to cellular stress such as heat shock (Hayashida et al. 2006), endoplasmic reticulum stress (Hossain et al. 2003) and oxidative stress (Park et al. 2013).
Where:
  p-S95-PHLDA1: with O-phospho-L-serine at 95
References, PMID: 17024176, 21807936, 11369516, 24954507, 11039908, 18597688, 26239656, 12384558, 23928855, 25238247, 18641796

Participating genes (2): AURKA, PHLDA1